ankyrin repeat domain-containing protein 53
KEGG ortholog K21441
Symbol: ANKRD53

## Functional classification
- KEGG Orthology (KO) > Brite Hierarchies > Protein families: genetic information processing > Chromosome and associated proteins
- Chromosome and associated proteins > Eukaryotic type > Centrosome formation proteins > Spindle formation proteins

## Genes in model organisms
- Homo sapiens (human): ANKRD53
- Mus musculus (house mouse): Ankrd53
- Danio rerio (zebrafish): ankrd53

## References
- Kim S and Jang CY. ANKRD53 interacts with DDA3 and regulates chromosome integrity during mitosis. Biochem Biophys Res Commun 470:484-91 (2016) PMID:26820536
